Curated chemical-gene interactions, Comparative Toxicogenomics Database
Organism: Salmo salar

The compound results in increased expression of mRNA:
- CAT, PPARA, PPARG (PMID 22594583)

The compound affects the expression of mRNA:
- FADSD5, FADSD6 (PMID 22594583)

Compound: perfluorooctanesulfonamide (MeSH C063900)
